UBE2B (Homo sapiens): relations recorded in Comparative Toxicogenomics Database
Pathway Commons computed the links between genes from records about chemicals. Many just mean that two genes share a chemical or a treatment in the cited papers.

UBE2B has its expression controlled by NOG [PMID 27188386].
UBE2B has its state changed by ABCB1 [PMID 25728017, 28903495]; ALAD [PMID 16341691, 19515364, 20510440, 28903495, 30025905, 30081045]; ALDH2 [PMID 28212632, 28903495]; AQP7 [PMID 11972053, 32406909]; AQP9 [PMID 11972053, 19341753, 32406909]; AS3MT [PMID 28537708, 32406909]; BACH1 [PMID 28903495, 36096218]; CTSL [PMID 23968587, 32406909]; GCLM [PMID 25728017, 28903495]; GSTO1 [PMID 16930657, 32406909]; GSTT1 [PMID 25728017, 28903495]; HECTD4 [PMID 28212632, 28903495]; MT2A [PMID 22005883, 28903495]; MYL2 [PMID 28212632, 28903495]; PNP [PMID 12928150, 19248796, 32406909]; SLC11A2 [PMID 25483413, 28903495]; SLC4A7 [PMID 17687451, 28903495]; SLCO1B1 [PMID 16479312, 32406909]; STIM1 [PMID 24953315, 28903495]; TRPC1 [PMID 24953315, 28903495]; VDR [PMID 19515364, 20692022, 23433214, 28903495].
UBE2B is affected by Arsenic Trioxide [PMID 25258189]; Enterolactone [PMID 19167446]; N(alpha)-methyl-L-tryptophan [PMID 31054353]; Resveratrol [PMID 23557933]; Zinc deficiency [PMID 18593933]; acrylamide [PMID 32763439]; aflatoxin B1 [PMID 27153756]; arsenite(3-) [PMID 32406909]; benzo[a]pyrene [PMID 27901495]; benzo[a]pyrene diol epoxide I [PMID 19150397, 20018196]; berberine [PMID 27311644]; bisphenol A [PMID 30248606, 33670352]; cannabidiol [PMID 28025562]; carbamazepine [PMID 25979313]; celastrol [PMID 17010675]; cisplatin [PMID 21858171]; cobalt dichloride [PMID 19376846]; copper(II) sulfate [PMID 19549813]; coumestrol [PMID 19167446]; diazinon [PMID 22964155]; dicrotophos [PMID 28302478]; dorsomorphin [PMID 27188386]; ethyl methanesulfonate [PMID 23649840]; formaldehyde [PMID 20655997]; gedunin [PMID 17010675].
UBE2B is affected by lead(0) [PMID 28903495]; methyl methanesulfonate [PMID 23649840]; methylmercury chloride [PMID 28001369]; paracetamol [PMID 21420995, 33387578]; piroxicam [PMID 21858171]; trichostatin A [PMID 26272509, 27188386]; valproic acid [PMID 17292431, 23179753, 25979313, 29154799]; vorinostat [PMID 27188386].
UBE2B is in a complex with G3BP1.